Histological subtypes of mouse mammary tumors reveal conserved relationships to human cancers
Histological subtypes of mouse mammary tumors reveal conserved relationships to human cancers. Daniel P. Hollern, et al. PLoS Genet. 2018 Jan;14(1):e1007135. PMC5773092, F7

Mouse mammary tumor types and human cancers and are ordered to reflect similarities in differentiation and pathway activation. The far left window depicts mouse mammary EMT tumor models that parallel human claudin low breast and melanoma. As illustrated, these tumors show Kras pathway activity and stem-cell like gene expression profiles (as marked by pink bars). The middle window highlights the murine models that feature squamous tumors; these tumors show similarities to human pan-cancer squamous tumors for basal cell like gene expression (as marked by red bars) and to both human squamous cancers and basal-like breast cancers for Hras pathway activity. As indicated by green bars, human basal tumors had luminal progenitor-like gene expression profiles. The far right window highlights murine solid tumor models and microacinar models, which show more luminal-like features (marked by blue bars). Like human luminal tumors, these murine models feature high expression of ER-target genes and tend to show gene expression patterns that suggest they are more differentiated than their other species-specific tumor types.

Text mining of the figure suggests these Homo sapiens genes: SHH, KRAS, BRAF, HRAS, LUM
